MNXR115199: [hydroxymethylglutaryl-CoA reductase (NADPH)] kinase

Reaction: an [acetyl-CoA carboxylase]-O-phospho-L-serine + H(+) + ADP = an [acetyl CoA-carboxylase] L-serine + ATP
Mass and charge balanced.
EC numbers: 2.7.11.31 ([hydroxymethylglutaryl-CoA reductase (NADPH)] kinase)

The same reaction in each source database:
- MetaCyc 2.7.11.27-RXN: ATP + an [acetyl CoA-carboxylase] L-serine => ADP + an [acetyl-CoA carboxylase]-O-phospho-L-serine + H+
